Induction, CYP1A2/CYP1A5 leads to Increase, Oxidative Stress
Key event relationship 3275, AOP-Wiki
Upstream event: Induction, CYP1A2/CYP1A5
Downstream event: Increase, Oxidative Stress

Part of:
- AhR activation in the thyroid leading to Subsequent Adverse Neurodevelopmental Outcomes in Mammals (AOP 459)